One subsystem of iYS1720, a genome-scale metabolic model of Salmonella pan-reactome: 44 reactions and 39 genes.

- N2-Acetyl-L-ornithine + H2O => Acetate + Ornithine in the cytosol. Acetylornithine deacetylase (EC 3.5.1.16, 3.5.1.14), encoded by ArgE.
- H+ + Ornithine => CO2 + Putrescine in the cytosol. Ornithine Decarboxylase (EC 4.1.1.17), encoded by SpeC or SpeF.
- 2-Oxoglutarate + Putrescine => 4-Aminobutanal + L-Glutamate in the cytosol. Putrescine Transaminase (EC 2.6.1.29, 2.6.1.82), encoded by Oat.
- 4-Aminobutanal + H2O + Nicotinamide adenine dinucleotide => 4-Aminobutanoate + 2 H+ + Nicotinamide adenine dinucleotide - reduced in the cytosol. Aminobutyraldehyde dehydrogenase (EC 1.2.1.19, 1.2.1.3, 1.2.1.-), encoded by YdcW.
- 4-Aminobutanoate + 2-Oxoglutarate => L-Glutamate + Succinic semialdehyde in the cytosol. 4-aminobutyrate transaminase (EC 2.6.1.19), encoded by GabT.
- Acetyl-CoA + L-Glutamate => N-Acetyl-L-glutamate + Coenzyme A + H+ in the cytosol. N-acetylglutamate synthase (EC 2.3.1.1), encoded by ArgA.
- N-Acetyl-L-glutamate + ATP => N-Acetyl-L-glutamyl 5-phosphate + ADP in the cytosol. Acetylglutamate kinase (EC 2.7.2.8), encoded by ArgB.
- N-Acetyl-L-glutamate 5-semialdehyde + Nicotinamide adenine dinucleotide phosphate + Phosphate <=> N-Acetyl-L-glutamyl 5-phosphate + H+ + Nicotinamide adenine dinucleotide phosphate - reduced in the cytosol. N-acetyl-g-glutamyl-phosphate reductase (EC 1.2.1.38), encoded by ArgC.
- N2-Acetyl-L-ornithine + 2-Oxoglutarate <=> N-Acetyl-L-glutamate 5-semialdehyde + L-Glutamate in the cytosol. Acetylornithine transaminase (EC 2.6.1.11), encoded by ArgD or AstC.
- N-Acetyl-L-glutamate 5-semialdehyde + H2O => Acetate + L-Glutamate 5-semialdehyde in the cytosol. N-acetylornithine deacetylase, encoded by ArgE.
- L-Glutamate 5-semialdehyde => 1-Pyrroline-5-carboxylate + H2O + H+ in the cytosol. L-glutamate 5-semialdehyde dehydratase (spontaneous), spontaneous (no gene).
- 1-Pyrroline-5-carboxylate + 2 H2O + Nicotinamide adenine dinucleotide => L-Glutamate + H+ + Nicotinamide adenine dinucleotide - reduced in the cytosol. 1-pyrroline-5-carboxylate dehydrogenase (EC 1.5.1.12, 1.2.1.88), encoded by PutA.
- ATP + L-Glutamate => ADP + L-Glutamate 5-phosphate in the cytosol. Glutamate 5-kinase (EC 2.7.2.11), encoded by ProB.
- L-Glutamate 5-phosphate + H+ + Nicotinamide adenine dinucleotide phosphate - reduced => L-Glutamate 5-semialdehyde + Nicotinamide adenine dinucleotide phosphate + Phosphate in the cytosol. Glutamate-5-semialdehyde dehydrogenase (EC 1.2.1.41), encoded by ProA.
- 2-keto-4-methylthiobutyrate + L-Glutamate => 2-Oxoglutarate + L-Methionine in the cytosol. 2-keto-4-methylthiobutyrate transamination (EC 2.6.1.57, 2.6.1.5), encoded by TyrB.
- 2-Oxoglutarate + N2-Succinyl-L-ornithine => L-Glutamate + N2-Succinyl-L-glutamate 5-semialdehyde in the cytosol. Succinylornithine transaminase (EC 2.6.1.81), encoded by AstC.
- H2O + Nicotinamide adenine dinucleotide + N2-Succinyl-L-glutamate 5-semialdehyde => 2 H+ + Nicotinamide adenine dinucleotide - reduced + N2-Succinyl-L-glutamate in the cytosol. Succinylglutamic semialdehyde dehydrogenase (EC 1.2.1.71), encoded by AstD.
- H2O + N2-Succinyl-L-glutamate => L-Glutamate + Succinate in the cytosol. Succinylglutamate desuccinylase (EC 3.5.1.96), encoded by AstE.
- 1-Pyrroline-5-carboxylate + 2 H+ + Nicotinamide adenine dinucleotide phosphate - reduced => Nicotinamide adenine dinucleotide phosphate + L-Proline in the cytosol. Pyrroline-5-carboxylate reductase (EC 1.5.1.2), encoded by ProC.
- Flavin adenine dinucleotide oxidized + L-Proline => 1-Pyrroline-5-carboxylate + Flavin adenine dinucleotide reduced + H+ in the cytosol. Proline dehydrogenase (EC 1.5.-.-, 1.5.99.8), encoded by PutA.
- H2O + Nicotinamide adenine dinucleotide + Succinic semialdehyde => 2 H+ + Nicotinamide adenine dinucleotide - reduced + Succinate in the cytosol. Succinate-semialdehyde dehydrogenase (NAD) (EC 1.2.1.16, 1.2.1.24), encoded by STM1524.
- H2O + Nicotinamide adenine dinucleotide phosphate + Succinic semialdehyde => 2 H+ + Nicotinamide adenine dinucleotide phosphate - reduced + Succinate in the cytosol. Succinate-semialdehyde dehydrogenase (NADP) (EC 1.2.1.79, 1.2.1.16), encoded by GabD.
- S-Adenosylmethioninamine + Putrescine => 5-Methylthioadenosine + H+ + Spermidine in the cytosol. Spermidine synthase (EC 2.5.1.16), encoded by SpeE.
- 5-Methylthioadenosine + H2O => 5-Methylthio-D-ribose + Adenine in the cytosol. Methylthioadenosine nucleosidase (EC 3.2.2.9, 3.2.2.16), encoded by Pfs.
- 5-Methylthio-D-ribose + ATP => 5-Methylthio-5-deoxy-D-ribose 1-phosphate + ADP + H+ in the cytosol. 5-methylthioribose kinase (EC 2.7.1.100), no gene assigned.
- 5-Methylthio-5-deoxy-D-ribose 1-phosphate <=> 5-Methylthio-5-deoxy-D-ribulose 1-phosphate in the cytosol. 5-methylthioribose-1-phosphate isomerase (EC 5.3.1.23), no gene assigned.
- 5-Methylthio-5-deoxy-D-ribulose 1-phosphate => 2,3-diketo-5-methylthio-1-phosphopentane + H2O in the cytosol. 5-Methylthio-5-deoxy-D-ribulose 1-phosphate dehydratase (EC 4.2.1.109), no gene assigned.
- 2,3-diketo-5-methylthio-1-phosphopentane + H2O + O2 => 2-keto-4-methylthiobutyrate + Formate + 2 H+ + Phosphate in the cytosol. 2,3-diketo-5-methylthio-1-phosphopentane degradation reaction, no gene assigned.
- 2,3-diketo-5-methylthio-1-phosphopentane + 3 H2O + 2 Nicotinamide adenine dinucleotide => 2-keto-4-methylthiobutyrate + Formate + 4 H+ + 2 Nicotinamide adenine dinucleotide - reduced + Phosphate in the cytosol. 2,3-diketo-5-methylthio-1-phosphopentane degradation reaction, no gene assigned.
- ATP + Reduced glutathione + Spermidine => ADP + Glutathionylspermidine + H+ + Phosphate in the cytosol. Glutathionylspermidine synthetase (EC 6.3.1.8, 6.3.1.9), encoded by Gsp.
- Glutathionylspermidine + H2O => Reduced glutathione + Spermidine in the cytosol. Glutathionylspermidine amidase (EC 3.5.1.-, 3.5.1.78), encoded by Gsp.
- Acetyl-CoA + Spermidine => N1-Acetylspermidine + Coenzyme A + H+ in the cytosol. Spermidine acetyltransferase (EC 2.3.1.57), encoded by SpeG.
- Acetyl-CoA + Spermidine => Coenzyme A + H+ + N8-Acetylspermidine in the cytosol. Spermidine acetyltransferase (N8) (EC 2.6.1.29, 2.3.1.57), encoded by SpeG.
- Carbamoyl phosphate + Ornithine <=> L-Citrulline + H+ + Phosphate in the cytosol. Ornithine carbamoyltransferase (EC 2.1.3.3), encoded by ArgI or None.
- L-Aspartate + ATP + L-Citrulline => AMP + N(omega)-(L-Arginino)succinate + H+ + Diphosphate in the cytosol. Argininosuccinate synthase (EC 6.3.4.5), encoded by None.
- N(omega)-(L-Arginino)succinate <=> L-Arginine + Fumarate in the cytosol. Argininosuccinate lyase (EC 4.3.2.1), encoded by ArgH.
- L-Arginine + Succinyl-CoA => Coenzyme A + H+ + N2-Succinyl-L-arginine in the cytosol. Arginine succinyltransferase (EC 2.3.1.109), encoded by AstA.
- 2 H2O + 2 H+ + N2-Succinyl-L-arginine => CO2 + 2 Ammonium + N2-Succinyl-L-ornithine in the cytosol. Succinylarginine dihydrolase (EC 3.5.3.23), encoded by AstB.
- L-Arginine + H+ => Agmatine + CO2 in the cytosol. Arginine decarboxylase (EC 4.1.1.19), encoded by Adi or SpeA.
- Agmatine + H2O => Putrescine + Urea in the cytosol. Agmatinase (EC 3.5.3.11), encoded by SpeB.
- S-Adenosyl-L-methionine + H+ => S-Adenosylmethioninamine + CO2 in the cytosol. Adenosylmethionine decarboxylase (EC 4.1.1.50), encoded by SpeD.
- 2 ATP + L-Glutamine + H2O + Bicarbonate => 2 ADP + Carbamoyl phosphate + L-Glutamate + 2 H+ + Phosphate in the cytosol. Carbamoyl-phosphate synthase (glutamine-hydrolysing) (EC 6.3.5.5), encoded by CarA and CarB.
- H2O + L-Prolinylglycine => Glycine + L-Proline in the cytosol. Aminopeptidase (pro-gly), encoded by PepB or PepA or PepD or PepN.
- L-Arginine + H+ => Agmatine + CO2 in the periplasm. Arginine decarboxylase (EC 4.1.1.19), encoded by SpeA.

Subsystem: Arginine and Proline Metabolism